MNXR172071: aldehyde oxidase

Reaction: H(+) (MNXM1) + 3-hydroxy-4-methoxybenzoate (MNXM6802) + H2O2 (MNXM732620) = isovanillin (MNXM58400) + O2 (MNXM735438) + H2O (WATER)
Mass and charge balanced.
Compounds:
- H(+) (MNXM1; mnx:PROTON), H, charge 1, SMILES [H+]
- 3-hydroxy-4-methoxybenzoate (MNXM6802; chebi:63797), C8H7O4, charge -1, SMILES COC1=CC=C(C(=O)[O-])C=C1O
- H2O2 (MNXM732620; chebi:16240), H2O2, charge 0, SMILES [H]OO[H]
- isovanillin (MNXM58400; chebi:193161), C8H8O3, charge 0, SMILES COC1=C(O)C=C(C=O)C=C1
- O2 (MNXM735438; chebi:15379), O2, charge 0, SMILES O=O
- H2O (WATER; mnx:WATER), H2O, charge 0, SMILES [H]O[H]
EC numbers: 1.2.3.1 (aldehyde oxidase)

The same reaction in each source database:
- SABIO-RK 14171: H2O + O2 + Isovanillin = H2O2 + Isovanillic acid
